D-xylotetraono-1,5-lactone (cpd38370) in ModelSEED biochemistry

formula C20H32O17, charge 0; SMILES O=C1OC[C@@H](O[C@@H]2OC[C@@H](O[C@@H]3OC[C@@H](O[C@@H]4OC[C@@H](O)[C@H](O)[C@H]4O)[C@H](O)[C@H]3O)[C@H](O)[C@H]2O)[C@H](O)[C@H]1O; InChIKey URBPSIJAPPFFDR-NMABQMPMSA-N

Synonyms: beta-D-xylosyl-(1->4)-beta-D-xylosyl-(1->4)-beta-D-xylosyl-(1->4)-D-xylono-1,5-lactone

ChEBI 143165

Formed in:
- O2 + xylotetraose => H2O2 + D-xylotetraono-1,5-lactone (rxn54698)
Consumed in:
- H2O + D-xylotetraono-1,5-lactone <=> H+ + D-xylotetraonate (rxn54701)